EC 2.4.1.231: alpha,alpha-trehalose phosphorylase (configuration-retaining) (BRENDA) (part 1 of 2)
Synonyms: PoTPase, ScTPase, TP2, TP3, trehalose phosphorylase
MetaCyc pathways: trehalose degradation V

Protein:
- Schizophyllum commune, Flammulina velutipes, Pleurotus ostreatus, Agaricus sp., Polyporales, Grifola frondosa, Agaricus bisporus, Agaricus bisporus Horst U1, Ascaris suum, Lactobacillus acidophilus, Lactobacillus acidophilus NCFM, Volvariella volvacea [Eis 1998, Eis 1999, Eis 2002, Eis 2001, Kitamoto 1988, Kitamoto 2000, Kitamoto 1998, Nidetzky 2001, Saito 1998, Wannet 1998, Dmitryjuk 2004, Schwarz 2007, Brecker 2008, Goedl 2008, Nakai 2010, BRENDA reference 758418]
- A0A0G2SWS6 (A0A0G2SWS6: bifunctional trehalose synthase/trehalose phosphorylase); Flammulina velutipes [Liu 2016]
- Q2HZZ3 (BT 2115); Schizophyllum commune, Schizophyllum commune BT 2115 [Goedl 2006]
- TP (A6YRN9); Pleurotus pulmonarius [Liu 2019]
- TP (Q9UV63); Lentinus sajor-caju [Han 2003]

Reaction and mechanism:
- alpha,alpha-trehalose + phosphate = alpha-D-glucose + alpha-D-glucose 1-phosphate (mechanism); Schizophyllum commune, Agaricus bisporus [Eis 1999, Eis 2002, Eis 2001, Wannet 1998]
- alpha,alpha-trehalose + phosphate = alpha-D-glucose + alpha-D-glucose 1-phosphate (saturation transfer difference NMR spectroscopy shows that the binding of alpha,alpha-trehalose and alpha-D-glucose to ScTPase depend on additional binding of a co-substrate); Schizophyllum commune [Brecker 2008]

Natural substrates and products:
- the enzyme is involved in trehalose catabolism; Ascaris suum [Dmitryjuk 2004]
- alpha,alpha-trehalose + phosphate -> alpha-D-glucose + alpha-D-glucose 1-phosphate; Schizophyllum commune, Agaricus sp., Polyporales [Eis 2002, Kitamoto 1998]
- alpha,alpha-trehalose + phosphate <=> alpha-D-glucose + alpha-D-glucose 1-phosphate; Schizophyllum commune, Lentinus sajor-caju, Flammulina velutipes, Pleurotus ostreatus, Grifola frondosa [Eis 1998, Eis 1999, Eis 2001, Han 2003, Kitamoto 1988, Kitamoto 2000, Nidetzky 2001, Saito 1998]
- alpha,alpha-trehalose + phosphate <=> alpha-D-glucose + alpha-D-glucose 1-phosphate (key role in trehalose metabolism); Agaricus bisporus, Agaricus bisporus Horst U1 [Wannet 1998]

Substrates and products:
- during heat stress, trehalose phosphorylase shows reversible activity; Pleurotus pulmonarius [Liu 2019]
- no measurable activity is found with D-arabinose, D-fructose, D-fucose, D-galactose, D-lyxose, D-mannoheptaose, D-ribose and D-xylose; Pleurotus ostreatus [Schwarz 2007]
- the maltose phosphorylase loop 3 variants TP2 and TP3 are capable of phosphorolysing trehalose (alpha, alpha1) as well as maltose (alpha-1,4),but show no activity towards kojibiose (alpha-1,2), nigerose (alpha-1,3) or isomaltose (alpha-1,6). The catalytic efficiency of TP3 towards trehalose is 19fold higher than of TP2; Lactobacillus acidophilus, Lactobacillus acidophilus NCFM [Nakai 2010]
- 2-dehydro-D-glucose + alpha-D-glucose 1-phosphate -> ? + phosphate; Pleurotus ostreatus [Schwarz 2007]
- 2-deoxy-D-glucose + alpha-D-glucose 1-phosphate -> ? + phosphate; Pleurotus ostreatus [Schwarz 2007]
- 2-deoxy-D-glucose + alpha-D-glucose 1-phosphate <=> ? (8% of the activity with alpha-D-glucose); Pleurotus ostreatus [Schwarz 2007]
- 2-fluoro-D-glucose + alpha-D-glucose 1-phosphate -> ? + phosphate; Pleurotus ostreatus [Schwarz 2007]
- 2-fluoro-D-glucose + alpha-D-glucose 1-phosphate <=> ? (15% of the activity with alpha-D-glucose); Pleurotus ostreatus [Schwarz 2007]
- 2-keto-D-glucose + alpha-D-glucose 1-phosphate <=> ? (50% of the activity with alpha-D-glucose); Pleurotus ostreatus [Schwarz 2007]
- alpha,alpha-trehalose + arsenate -> alpha-D-glucose 1-arsenate + alpha-D-glucose (30% of the activity with phosphate); Pleurotus ostreatus [Schwarz 2007]
- alpha,alpha-trehalose + arsenate <=> alpha-D-glucose + alpha-D-glucose 1-arsenate; Pleurotus ostreatus [Schwarz 2007]
- alpha,alpha-trehalose + arsenate <=> alpha-D-glucose 1-arsenate + alpha-D-glucose; Schizophyllum commune [Eis 1999]
- alpha,alpha-trehalose + arsenate <=> alpha-D-glucose 1-arsenate + alpha-D-glucose (product: alpha-D-glucose 1-arsenate is unstable, therefore the net reaction gives two mol of alpha-D-glucose); Schizophyllum commune [Eis 1998]
- alpha,alpha-trehalose + phosphate -> alpha-D-glucose + alpha-D-glucose 1-phosphate; Schizophyllum commune, Lactobacillus acidophilus, Lactobacillus acidophilus NCFM [Brecker 2008, Goedl 2008, Nakai 2010]
- alpha,alpha-trehalose + phosphate <=> alpha-D-glucose + alpha-D-glucose 1-phosphate; Agaricus bisporus, Agaricus bisporus Horst U1, Pleurotus ostreatus, Pleurotus pulmonarius, Flammulina velutipes [Wannet 1998, Schwarz 2007, Liu 2019, Liu 2016]
- alpha,alpha-trehalose + phosphate <=> alpha-D-glucose + alpha-D-glucose 1-phosphate (product: reverse reaction only utilizes the alpha-anomers of D-glucose-1-phosphate and D-glucose and gives exclusively the alpha,alpha-product); Schizophyllum commune [Eis 1998]
- alpha-D-glucose + alpha-D-glucose 1-phosphate <=> alpha,alpha-trehalose + phosphate; Pleurotus pulmonarius, Flammulina velutipes [Liu 2019, Liu 2016]
- alpha-D-glucose + alpha-D-glucose 1-phosphate <=> alpha,alpha-trehalose + phosphate (beta-D-glucose 1-phosphate is not turned over by the enzyme); Pleurotus ostreatus [Schwarz 2007]
- alpha-D-glucose + alpha-D-glucose 1-phosphate <=> alpha,alpha-trehalose + phosphate (ratio of phosphorolysis to hydrolysis is 46000); Schizophyllum commune, Schizophyllum commune BT 2115 [Goedl 2006]
- alpha-D-glucose 1-fluoride + phosphate -> alpha-D-glucose 1-phosphate + fluoride; Schizophyllum commune [Eis 2002]
- alpha-D-glucose 1-fluoride + phosphate -> alpha-D-glucose 1-phosphate + fluoride (poor substrate, alpha-D-glucose 1-fluoride is recognized as a substrate analogue of alpha,alpha-trehalose but not of alpha-D-glucose 1-phosphate); Schizophyllum commune [Eis 1998]
- D-mannose + alpha-D-glucose 1-phosphate -> ? + phosphate; Pleurotus ostreatus [Schwarz 2007]
- D-mannose + alpha-D-glucose 1-phosphate <=> ? (3% of the activity with alpha-D-glucose); Pleurotus ostreatus [Schwarz 2007]

Metals and ions:
- Mg2+ (each molecule contains one Mg2+); Schizophyllum commune [Eis 2001]

Activators (+):
- AMP (stimulates phosphorolytic activity at 10 mM); Agaricus bisporus [Wannet 1998]
- ATP (stimulates synthetic activity at 10 mM); Agaricus bisporus [Wannet 1998]
- guanidine (no effect on wild-type but guanidine causes a 45fold enhancement of mutant R507A activity); Schizophyllum commune [Goedl 2008]
- propargylamine (no effect on wild-type but propagylamine causes a 23fold enhancement of mutant K512A activity); Schizophyllum commune [Goedl 2008]

Inhibitors (-):
- 1,5-anhydro-D-glucitol; Schizophyllum commune [Eis 2001]
- 1-deoxynojirimycin; Schizophyllum commune [Nidetzky 2001]
- 1-deoxynojirimycin (88% inhibition at 10 mM); Agaricus bisporus [Wannet 1998]
- 2-amino-2-deoxy-D-glucose (competitive with glucose); Schizophyllum commune [Nidetzky 2001]
- 2-deoxy-2-fluoro-alpha-D-glucose 1-fluoride (inhibits reaction with alpha,alpha-trehalose); Schizophyllum commune [Eis 2002]
- 2-deoxy-2-fluoro-glucose 1-phosphate; Schizophyllum commune [Eis 2002]
- ADP (34% inhibition at 10 mM); Agaricus bisporus [Wannet 1998]
- alpha-D-galactose 1-phosphate; Schizophyllum commune [Eis 2002]
- alpha-D-glucose; Schizophyllum commune [Eis 2002]
- alpha-D-glucose 1-fluoride (competitive with respect to alpha,alpha-trehalose in the phosphorolysis direction); Schizophyllum commune [Eis 2002]
- alpha-D-glucose 1-phosphate; Schizophyllum commune [Eis 2002, Eis 2001, Goedl 2006]
- alpha-D-glucuronic acid 1-phosphate; Schizophyllum commune [Eis 2002]
- alpha-D-mannose 1-phosphate; Schizophyllum commune [Eis 2002]
- alpha-D-xylose 1-phosphate; Schizophyllum commune [Eis 2002]
- ATP (inhibits trehalose degradation, but stimulates synthetic activity); Agaricus bisporus [Wannet 1998]
- CoCl2 (39% inhibition at 1 mM); Agaricus bisporus [Wannet 1998]
- Cu2+ (complete inactivation at 1 mM); Grifola frondosa [Saito 1998]
- CuSO4 (37% inhibition at 1 mM); Agaricus bisporus [Wannet 1998]
- D-galactose; Schizophyllum commune [Eis 2002]
- D-glucal; Schizophyllum commune [Eis 2001, Nidetzky 2001]
- D-glucono-delta-lactone; Schizophyllum commune [Nidetzky 2001]
- D-glucose; Schizophyllum commune [Eis 2001]
- D-xylose; Schizophyllum commune [Eis 2002]
- isofagomine; Schizophyllum commune [Nidetzky 2001]
- NaCl (competitive with respect to phosphate); Schizophyllum commune [Eis 1999]
- orthovanadate (competitive against phosphate and alpha-D-glucopyranosyl phosphate, inhibits forward and reverse reaction); Schizophyllum commune [Nidetzky 2001]
- phosphate; Schizophyllum commune [Goedl 2006]
- phosphate (inhibits synthetic activity); Agaricus bisporus [Wannet 1998]
- phosphate (phosphate 50 mM causes total supression in wild-type but enhances mutant K512 activity); Schizophyllum commune [Goedl 2008]
- S-trehalose; Schizophyllum commune [Eis 2001]
- validamycin A (99% inhibition at 10 mM); Agaricus bisporus [Wannet 1998]
- validoxylamine A; Schizophyllum commune [Goedl 2006]
- vanadate; Pleurotus ostreatus, Schizophyllum commune [Schwarz 2007, Brecker 2008]
- vanadate (phosphate mimic, inhibits phosphorolysis of alpha-D-glucose 1-fluoride by forming a ternary complex); Schizophyllum commune [Eis 2002]
- vanadate (strong inhibitor for wildtype ScTPase and weak inhibitor for mutant K512A but no mutant R507A is not inhibited at all); Schizophyllum commune [Goedl 2008]
- Zn2+ (inactivation at 1 mM); Grifola frondosa [Saito 1998]

Ki:
- 0.0004 mM for vanadate (wild-type); Schizophyllum commune [Goedl 2008]
- 0.0017 mM for validoxylamine A; Schizophyllum commune [Goedl 2006]
- 0.004 mM for vanadate; Pleurotus ostreatus [Schwarz 2007]
- 0.298 mM for vanadate (mutant K512A); Schizophyllum commune [Goedl 2008]
- 0.3 mM for alpha-D-glucose (30°C, pH 6.6); Schizophyllum commune [Eis 2002]
- 1 mM for orthovanadate (30°C, pH 6.6); Schizophyllum commune [Nidetzky 2001]
- 1.6 mM for alpha-D-mannose 1-phosphate (30°C, pH 6.6); Schizophyllum commune [Eis 2002]
- 10.6 mM for 2-deoxy-2-fluoro-glucose 1-phosphate (30°C, pH 6.6); Schizophyllum commune [Eis 2002]
- 1000 mM for D-galactose (30°C, pH 6.6); Schizophyllum commune [Eis 2002]
- 1000 mM for D-xylose (30°C, pH 6.6); Schizophyllum commune [Eis 2002]
- 11 mM for alpha-D-xylose 1-phosphate (30°C, pH 6.6); Schizophyllum commune [Eis 2002]
- 11.5 mM for alpha-D-galactose 1-phosphate (30°C, pH 6.6); Schizophyllum commune [Eis 2002]
- 12 mM for phosphate (30°C, pH 6.6, recombinant enzyme); Schizophyllum commune [Goedl 2006]
- 13.4 mM for alpha-D-glucuronic acid 1-phosphate (30°C, pH 6.6); Schizophyllum commune [Eis 2002]
- 2 mM for phosphate (30°C, pH 7); Agaricus bisporus [Wannet 1998]
- 2.4 mM for alpha-D-glucose 1-phosphate (30°C, pH 6.6); Schizophyllum commune [Eis 2002]
- 26 mM for phosphate (30°C, pH 6.6, natural enzyme); Schizophyllum commune [Goedl 2006]
- 46 mM for 2-amino-2-deoxy-D-glucose (30°C, pH 6.6); Schizophyllum commune [Nidetzky 2001]
- 5.8 mM for alpha-D-glucose 1-phosphate (30°C, pH 6.6, natural enzyme); Schizophyllum commune [Goedl 2006]
- 5.9 mM for alpha-D-glucose 1-phosphate (30°C, pH 6.6, recombinant enzyme); Schizophyllum commune [Goedl 2006]
- 67 mM for NaCl (30°C, pH 6.6); Schizophyllum commune [Eis 1999]

KM:
- mutant K512A (phosphate): no saturation, Kcat/Km (phosphate): 0.0014/Msec; Schizophyllum commune [Goedl 2008]
- 0.63 mM for alpha-D-glucose (30°C, pH 6.3); Flammulina velutipes [Kitamoto 1988]
- 0.8 mM for phosphate (30°C, pH 6.6, recombinant enzyme); Schizophyllum commune [Goedl 2006]
- 0.8 mM for phosphate (wild-type, Kcat/Km (phosphate): 21000/Msec); Schizophyllum commune [Goedl 2008]
- 1.4 mM for phosphate (30°C, pH 6.6, natural enzyme); Schizophyllum commune [Goedl 2006]
- 1.6 mM for alpha-D-glucose 1-phosphate (30°C, pH 6.6, natural enzyme); Schizophyllum commune [Goedl 2006]
- 103 mM for phosphate (mutant R507A, Kcat/Km (phosphate): 0.0004/Msec); Schizophyllum commune [Goedl 2008]
- 2.2 mM for alpha-D-glucose 1-phosphate (30°C, pH 6.6, recombinant enzyme); Schizophyllum commune [Goedl 2006]
- 2.4 mM for phosphate (30°C, pH 6.6); Schizophyllum commune [Eis 1999]
- 2.8 mM for alpha-D-glucose 1-phosphate (30°C, pH 6.6); Schizophyllum commune [Eis 1999]
- 22 mM for alpha,alpha-trehalose (loop 3 variant TP3, in 40 mM phosphate-citrate pH 6.2 at 45°C); Lactobacillus acidophilus [Nakai 2010]
- 24 mM for alpha-D-glucose (30°C, pH 7); Agaricus bisporus [Wannet 1998]
- 3.5 mM for phosphate; Pleurotus ostreatus [Schwarz 2007]
- 3.5 mM for phosphate (30°C, pH 6.8); Pleurotus ostreatus [Schwarz 2007]
- 31 mM for alpha-D-glucose (30°C, pH 6.6); Schizophyllum commune [Nidetzky 2001]
- 34.3 mM for alpha-D-glucose (pH 6.3); Lentinus sajor-caju [Han 2003]
- 35 mM for alpha-D-glucose (30°C, pH 6.6, natural enzyme); Schizophyllum commune [Goedl 2006]
- 38 mM for alpha-D-glucose 1-phosphate; Pleurotus ostreatus [Kitamoto 2000]
- 39 mM for alpha-D-glucose (30°C, pH 6.6); Schizophyllum commune [Eis 1999]
- 4.1 mM for alpha-D-glucose 1-phosphate; Pleurotus ostreatus [Schwarz 2007]
- 4.1 mM for alpha-D-glucose 1-phosphate (30°C, pH 6.8); Pleurotus ostreatus [Schwarz 2007]
- 4.2 mM for phosphate; Pleurotus ostreatus [Kitamoto 2000]
- 4.7 mM for phosphate (30°C, pH 7); Agaricus bisporus [Wannet 1998]
- 40 mM for alpha-D-glucose; Pleurotus ostreatus [Schwarz 2007]
- 40 mM for alpha-D-glucose (30°C, pH 6.8); Pleurotus ostreatus [Schwarz 2007]
- 44.6 mM for alpha-D-glucose 1-phosphate (pH 6.3); Lentinus sajor-caju [Han 2003]
- 46 mM for alpha-D-glucose (30°C, pH 6.6, recombinant enzyme); Schizophyllum commune [Goedl 2006]
- 47 mM for alpha-D-glucose 1-phosphate (30°C, pH 6.3); Flammulina velutipes [Kitamoto 1988]
- 5 mM for phosphate (30°C, pH 7); Flammulina velutipes [Kitamoto 1988]
- 5.4 mM for phosphate (pH 7); Lentinus sajor-caju [Han 2003]
- 5.9 mM for alpha-D-glucose 1-fluoride (30°C, pH 6.6); Schizophyllum commune [Eis 2002]
- 505 mM for alpha-D-glucose; Pleurotus ostreatus [Kitamoto 2000]
- 53 mM for alpha,alpha-trehalose (30°C, pH 6.6, recombinant enzyme); Schizophyllum commune [Goedl 2006]
- 53 mM for alpha,alpha-trehalose (loop 3 variant TP2, in 40 mM phosphate-citrate pH 6.2 at 45°C); Lactobacillus acidophilus [Nakai 2010]
- 6.3 mM for alpha-D-glucose 1-phosphate (30°C, pH 7); Agaricus bisporus [Wannet 1998]
- 61 mM for alpha,alpha-trehalose (30°C, pH 7); Agaricus bisporus [Wannet 1998]
- 71 mM for alpha,alpha-trehalose (30°C, pH 6.6, natural enzyme); Schizophyllum commune [Goedl 2006]
- 74.8 mM for alpha,alpha-trehalose (pH 7); Lentinus sajor-caju [Han 2003]
- 75 mM for alpha,alpha-trehalose; Pleurotus ostreatus [Kitamoto 2000]
- 75 mM for alpha,alpha-trehalose (30°C, pH 7); Flammulina velutipes [Kitamoto 1988]
- 79 mM for alpha,alpha-trehalose; Pleurotus ostreatus [Schwarz 2007]
- 79 mM for alpha,alpha-trehalose (30°C, pH 6.8); Pleurotus ostreatus [Schwarz 2007]
- 87 mM for alpha,alpha-trehalose (30°C, pH 6.6); Schizophyllum commune [Nidetzky 2001]
- 91 mM for alpha,alpha-trehalose (30°C, pH 6.6); Schizophyllum commune [Eis 1999]

kcat:
- 0.11 s-1 for alpha-D-glucose 1-fluoride (30°C, pH 6.6); Schizophyllum commune [Eis 2002]
- 0.27 s-1 for 2-deoxy-D-glucose; Pleurotus ostreatus [Schwarz 2007]
- 0.33 s-1 for alpha,alpha-trehalose (loop 3 variant TP2, in 40 mM phosphate-citrate pH 6.2 at 45°C); Lactobacillus acidophilus [Nakai 2010]
- 0.42 s-1 for D-mannose; Pleurotus ostreatus [Schwarz 2007]
- 0.89 s-1 for 2-fluoro-D-glucose; Pleurotus ostreatus [Schwarz 2007]
- 1.15 s-1 for arsenate; Pleurotus ostreatus [Schwarz 2007]
- 10 s-1 for alpha-D-glucose (30°C, pH 6.6); Schizophyllum commune [Eis 1999]
- 10 s-1 for alpha-D-glucose 1-phosphate (30°C, pH 6.6); Schizophyllum commune [Eis 1999]
- 10.3 s-1 for alpha-D-glucose (30°C, pH 6.6); Schizophyllum commune [Nidetzky 2001]
- 13.3 s-1 for alpha,alpha-trehalose (30°C, pH 6.6); Schizophyllum commune [Eis 2001]
- 13.3 s-1 for alpha,alpha-trehalose (30°C, pH 6.6, natural enzyme); Schizophyllum commune [Goedl 2006]
- 13.3 s-1 for phosphate (30°C, pH 6.6, natural enzyme); Schizophyllum commune [Goedl 2006]
- 14 s-1 for phosphate (30°C, pH 6.6); Schizophyllum commune [Eis 1999]
- 14.1 s-1 for alpha,alpha-trehalose (30°C, pH 6.6); Schizophyllum commune [Nidetzky 2001]
- 14.1 s-1 for alpha-D-glucose (30°C, pH 6.6, recombinant enzyme); Schizophyllum commune [Goedl 2006]
- 14.1 s-1 for alpha-D-glucose 1-phosphate (30°C, pH 6.6, recombinant enzyme); Schizophyllum commune [Goedl 2006]
- 15 s-1 for alpha,alpha-trehalose (30°C, pH 6.6); Schizophyllum commune [Eis 1999]
- 16 s-1 for alpha-D-glucose 1-phosphate; Pleurotus ostreatus [Schwarz 2007]
- 16 s-1 for alpha-D-glucose 1-phosphate (30°C, pH 6.8); Pleurotus ostreatus [Schwarz 2007]
- 16.4 s-1 for alpha,alpha-trehalose (30°C, pH 6.6, recombinant enzyme); Schizophyllum commune [Goedl 2006]
- 16.4 s-1 for phosphate (30°C, pH 6.6, recombinant enzyme); Schizophyllum commune [Goedl 2006]
- 16.8 s-1 for alpha-D-glucose; Pleurotus ostreatus [Schwarz 2007]
- 16.8 s-1 for alpha-D-glucose (30°C, pH 6.8); Pleurotus ostreatus [Schwarz 2007]
- 17.6 s-1 for phosphate; Pleurotus ostreatus [Schwarz 2007]
- 17.6 s-1 for phosphate (30°C, pH 6.8); Pleurotus ostreatus [Schwarz 2007]
- 18.3 s-1 for alpha,alpha-trehalose; Pleurotus ostreatus [Schwarz 2007]
- 18.3 s-1 for alpha,alpha-trehalose (30°C, pH 6.8); Pleurotus ostreatus [Schwarz 2007]
- 2.7 s-1 for alpha,alpha-trehalose (loop 3 variant TP3, in 40 mM phosphate-citrate pH 6.2 at 45°C); Lactobacillus acidophilus [Nakai 2010]
- 4.5 s-1 for 2-dehydro-D-glucose; Pleurotus ostreatus [Schwarz 2007]
- 9.5 s-1 for alpha-D-glucose (30°C, pH 6.6, natural enzyme); Schizophyllum commune [Goedl 2006]
- 9.5 s-1 for alpha-D-glucose 1-phosphate (30°C, pH 6.6); Schizophyllum commune [Eis 2001]
- 9.5 s-1 for alpha-D-glucose 1-phosphate (30°C, pH 6.6, natural enzyme); Schizophyllum commune [Goedl 2006]

kcat/KM:
- 0.0062 mM-1 s-1 for alpha,alpha-trehalose (loop 3 variant TP2, in 40 mM phosphate-citrate pH 6.2 at 45°C); Lactobacillus acidophilus [Nakai 2010]
- 0.12 mM-1 s-1 for alpha,alpha-trehalose (loop 3 variant TP3, in 40 mM phosphate-citrate pH 6.2 at 45°C); Lactobacillus acidophilus [Nakai 2010]

Specific activity:
- 13.9 µmol/min/mg; Lentinus sajor-caju [Han 2003]
- 4.2 µmol/min/mg; Grifola frondosa [Saito 1998]
- 4.35 µmol/min/mg; Agaricus bisporus [Wannet 1998]
- 9.8 µmol/min/mg; Schizophyllum commune [Eis 1998]
- 9.85 µmol/min/mg; Schizophyllum commune [Eis 1999]

Function:
- physiological function (heat shock can induce a stress response in the mycelia through the regulation of genes related to trehalose metabolism and the subsequent promotion and control of the transcription and translation of enzymes. The degradation of trehalose is stronger than its synthesis under heat stress); Flammulina velutipes [Liu 2016]
- physiological function (heat stress inhibits the growth of both heat-sensitive and less-sensitive strains, the inhibition is more significant for the sensitive strain. Heat stress leads to the increase of lipid peroxidation and intracellular trehalose accumulation, with a higher level in the heat-sensitive strain, and this effect is independent of exogenous trehalose application. Trehalose plays protective roles on heat resistance of the two strains and the protective effects are more remarkable in the sensitive strain. The trehalose metabolic enzymes in the sensitive strain act more positively to accumulate trehalose than those in the less-sensitive strain); Pleurotus pulmonarius [Liu 2019]
- physiological function (intracellular trehalose significantly accumulates in the mycelia in response to 37 °C heat shock. For the trehalose phosphorylase, the degradation of trehalose is stronger than its synthesis under heat stress); Flammulina velutipes [Liu 2016]
- physiological function (the intracellular trehalose content in low temperature tolerant strain VH3 is higher than that in low temperature sensitive V23 under low temperature stress. In the first 2 h of low temperature stress, the expression of trehalose-6-phosphate phosphatase gene decreases, while the expression of trehalose phosphorylase gene increases. The expression levels of trehalose-6-phosphate phosphatase and trehalose phosphatase genes in VH3 is significantly higher than that in V23 from 6 h to 8 h of low temperature stress); Volvariella volvacea [BRENDA reference 758418]

Source tissue:
- cuticle (high activity); Ascaris suum [Dmitryjuk 2004]
- fruit body; Flammulina velutipes, Pleurotus ostreatus, Agaricus sp., Polyporales, Agaricus bisporus, Volvariella volvacea [Kitamoto 1988, Kitamoto 2000, Kitamoto 1998, Wannet 1998, Schwarz 2007, Liu 2016, BRENDA reference 758418]
- hemolymph; Ascaris suum [Dmitryjuk 2004]
- intestine; Ascaris suum [Dmitryjuk 2004]
- muscle (highest activity); Ascaris suum [Dmitryjuk 2004]
- mycelium; Lentinus sajor-caju, Flammulina velutipes, Pleurotus ostreatus, Agaricus sp., Polyporales, Agaricus bisporus [Han 2003, Kitamoto 1988, Kitamoto 2000, Kitamoto 1998, Wannet 1998, Liu 2016]
- pileus; Lentinus sajor-caju [Han 2003]
- reproductive system; Ascaris suum [Dmitryjuk 2004]
- stipe; Lentinus sajor-caju [Han 2003]

Variants:
- D379N (ratio of phosphorolysis to hydrolysis decreases by a factor of 287500); Schizophyllum commune [Goedl 2006]
- H403A (ratio of phosphorolysis to hydrolysis decreases by a factor of 2190); Schizophyllum commune [Goedl 2006]
- K512A (kcat/Km (phosphate): 0.0014/Msec, vanadate shows a weaker inhibitory effect compared to wild-type, propargylamine leads to a 23fold increase in activity, phosphate 50 mM enhances basal hydrolase activity); Schizophyllum commune [Goedl 2008]
- K512A (ratio of phosphorolysis to hydrolysis decreases by a factor of 511111); Schizophyllum commune [Goedl 2006]
- R507A (Km (phosphate) 103 mM, kcat/Km (phosphate): 0.0004/Msec, vanadate shows no inhibitory effect, guanidine leads to a 45fold increase in activity); Schizophyllum commune [Goedl 2008]
- R507A (ratio of phosphorolysis to hydrolysis decreases by a factor of 575000); Schizophyllum commune [Goedl 2006]

Subunits:
- dimer (2 * 60000, SDS-PAGE); Grifola frondosa [Saito 1998]
- dimer (2 * 61000, SDS-PAGE); Pleurotus ostreatus [Kitamoto 2000]
- monomer (1 * 55000, SDS-PAGE); Pleurotus ostreatus [Schwarz 2007]
- monomer (1 * 60000, SDS-PAGE, gel filtration); Schizophyllum commune [Eis 1999]
- monomer (gel filtration); Pleurotus ostreatus [Schwarz 2007]
- tetramer (4 * 61000, SDS-PAGE); Agaricus bisporus [Wannet 1998]

Molecular weight:
- 120000 Da (gel filtration); Grifola frondosa [Saito 1998]
- 120000 Da (sedimentation equilibrium experiments); Pleurotus ostreatus [Kitamoto 2000]
- 240000 Da (native PAGE, gel filtration); Agaricus bisporus [Wannet 1998]
- 55000 Da (SDS PAGE); Pleurotus ostreatus [Schwarz 2007]
- 58300 Da (gel filtration); Pleurotus ostreatus [Schwarz 2007]
- 60000 Da (2 * 60000, SDS-PAGE); Grifola frondosa [Saito 1998]
- 60000 Da (SDS-PAGE); Schizophyllum commune [Eis 1998]
- 60000 Da (gel filtration); Schizophyllum commune [Eis 1999]
- 61000 Da (2 * 61000, SDS-PAGE); Pleurotus ostreatus [Kitamoto 2000]
- 61000 Da (4 * 61000, SDS-PAGE); Agaricus bisporus [Wannet 1998]
- 61000 Da (SDS-PAGE); Schizophyllum commune [Eis 1999]
- 88000 Da (SDS-PAGE); Lentinus sajor-caju [Han 2003]

pH optimum:
- 5.8-6.4 (synthesis of alpha,alpha-trehalose); Pleurotus ostreatus [Schwarz 2007]
- 6-7 (synthesis of trehalose); Agaricus bisporus [Wannet 1998]
- 6-7.5 (phosphorolytic reaction); Agaricus bisporus [Wannet 1998]
- 6.2 (alpha, alpha-trehalose synthesis); Pleurotus ostreatus [Schwarz 2007]
- 6.2 (reverse reaction); Schizophyllum commune [Eis 1999]
- 6.3-6.7; Lactobacillus acidophilus [Nakai 2010]
- 6.5-6.8; Grifola frondosa [Saito 1998]
- 6.6 (assay at); Schizophyllum commune [Goedl 2008]
- 6.6 (forward reaction); Schizophyllum commune [Eis 1999]
- 6.7 (phosphorolytic reaction); Lentinus sajor-caju [Han 2003]
- 6.8 (alpha, alpha-trehalose phosphorolysis); Pleurotus ostreatus [Schwarz 2007]
- 6.8 (assay at); Pleurotus ostreatus [Schwarz 2007]
- 6.8-7.2 (phosphorolysis); Pleurotus ostreatus [Schwarz 2007]
- 7 (phosphorolytic reaction); Pleurotus ostreatus [Kitamoto 2000]
- 7 (synthesis of trehalose); Pleurotus ostreatus [Kitamoto 2000]

pH range:
- 5.5-6.8 (pH 5.5: about 80% of maximal activity, pH 75% of maximal activity, synthesis of alpha,alpha-trehalose); Pleurotus ostreatus [Schwarz 2007]
- 5.5-7.8 (pH 5.5: about 75% of maximal activity, pH 7.8: about 80% of maxuimal activity, phosphorolysis); Pleurotus ostreatus [Schwarz 2007]
- 6.2-6.6 (decrease in enzyme activity below pH 6.2 and above pH 6.6); Schizophyllum commune [Eis 1999]

Temperature optimum:
- 30 °C (assay at); Pleurotus ostreatus, Schizophyllum commune [Schwarz 2007, Goedl 2008]
- 32.5-35 °C (phosphorolysis); Grifola frondosa [Saito 1998]
- 35-37.5 °C (synthesis of trehalose); Grifola frondosa [Saito 1998]
- 36 °C; Lentinus sajor-caju [Han 2003]
- 45-50 °C; Lactobacillus acidophilus [Nakai 2010]

pI:
- 4.7-4.8 (isoelectric focusing between pH 3-9 and pH 3-10); Agaricus bisporus [Wannet 1998]
- 4.8 (isoelectric focusing between pH 4 and pH 6.5); Schizophyllum commune [Eis 1999]

pH stability:
- 3.2-8.9; Lactobacillus acidophilus [Nakai 2010]
- 6-7 (stable); Lentinus sajor-caju [Han 2003]

Thermal stability:
- PoTPase has a half life of approximately 1 h at 30°C; Pleurotus ostreatus [Schwarz 2007]
- 20 °C (unstable, loses activity within a few hours, glycerol, PEG 4000 or trehalose stabilize); Schizophyllum commune [Eis 1999]
- 30 °C (half-life: approximately 1 h in absence of stabilizing compound, 11.5 h in presence of 300 mM alpha,alpha-trehalose, 6.5 h in presence of 20% w/v glycerol, 70 h in presence of 26% w/v polyethylenglycol. Covalent modification of PoTPase with activated derivatives of PEG 5000 increases the stability by up to 600fold); Pleurotus ostreatus [Schwarz 2007]
- 30 °C (stable below); Lentinus sajor-caju [Han 2003]
- 35 °C (stable up to 35°C, decrease of activity above); Grifola frondosa [Saito 1998]
- 4 °C (unstable, loses activity within a few hours, glycerol, PEG 4000 or trehalose stabilize); Schizophyllum commune [Eis 1999]
- 40 °C (almost complete loss of activity after 60 min); Agaricus bisporus [Wannet 1998]
- 40 °C (decrease of activity); Lentinus sajor-caju [Han 2003]
- 45-50 °C; Lactobacillus acidophilus [Nakai 2010]

Stability:
- highly unstable during purification, glycerol, phosphate, dithiothreitol and PMSF stabilize; Agaricus bisporus [Wannet 1998]
- unstable protein, half-life of no more than approximately 1.3 h in 20mM MES buffer, 25°C, pH 7.0. The enzyme can be stabilized on addition of alpha,alpha-trehalose (300 mM) which yields a half-life of 11.5 h. In the presence of 20% (w/v) glycerol, and 9 and 26% (w/v) PEG-4000, half-life is 6.5 h, 16 h and 70 h, respectively. Large improvements in stability by covalent protein modification with activated derivatives of PEG-5000; Pleurotus ostreatus [Schwarz 2007]

References:
[Eis 1998] Eis, C.; Albert, M.; Dax, K.; Nidetzky, B. The stereochemical course of the reaction mechanism of trehalose phosphorylase from Schizophyllum commune (1998), FEBS Lett., 440, 440-443.
[Eis 1999] Eis, C.; Nidetzky, B. Characterization of trehalose phosphorylase from Schizophyllum commune (1999), Biochem. J., 341, 385-393.
[Eis 2002] Eis, C.; Nidetzky, B. Substrate-binding recognition and specificity of trehalose phosphorylase from Schizophyllum commune examined in steady-state kinetic studies with deoxy and deoxyfluoro substrate analogues and inhibitors (2002), Biochem. J., 363, 335-340.
[Eis 2001] Eis, C.; Watkins, M.; Prohaska, T.; Nidetzky, B. Fungal trehalose phosphorylase: kinetic mechanism, pH-dependence of the reaction and some structural properties of the enzyme from Schizophyllum commune (2001), Biochem. J., 356, 757-767.
[Han 2003] Han, S.E.; Kwon, H.B.; Lee, S.B.; Yi, B.Y.; Murayama, I.; Kitamoto, Y.; Byun, M.O. Cloning and characterization of a gene encoding trehalose phosphorylase (TP) from Pleurotus sajor-caju (2003), Protein Expr. Purif., 30, 194-202.
[Kitamoto 1988] Kitamoto, Y.; Akashi, H.; Tanaka, H.; Mori, N. alpha-Glucose-1-phosphate formation by a novel trehalose phosphorylase from Flammulina velutipes (1988), FEMS Microbiol. Lett., 55, 147-149.
[Kitamoto 2000] Kitamoto, Y.; Osaki, N.; Tanaka, H.; Sasaki, H.; Mori, N. Purification and properties of alpha-glucose 1-phosphate-forming trehalose phosphorylase from a basidiomycete, Pleurotus ostreatus (2000), Mycoscience, 41, 607-613.
[Kitamoto 1998] Kitamoto, Y.; Tanaka, H.; Osaki, N. Survey of alpha-glucose 1-phosphate forming trehalose phosphorylase and trehalase in various fungi including basidiomycetous mushrooms (1998), Mycoscience, 39, 327-331.
[Nidetzky 2001] Nidetzky, B.; Eis, C. alpha-Retaining glucosyl transfer catalysed by trehalose phosphorylase from Schizophyllum commune: mechanistic evidence obtained from steady-state kinetic studies with substrate analogues and inhibitors (2001), Biochem. J., 360, 727-736.
[Saito 1998] Saito, K.; Kase, T.; Takahashi, E.; Horinouchi, S. Purification and characterization of a trehalose synthase from the basidiomycete Grifola frondosa (1998), Appl. Environ. Microbiol., 64, 4340-4345.
[Wannet 1998] Wannet, W.J.; Op den Camp, H.J.; Wisselink, H.W.; van der Drift, C.; Van Griensven, L.J.; Vogels, G.D. Purification and characterization of trehalose phosphorylase from the commercial mushroom Agaricus bisporus (1998), Biochim. Biophys. Acta, 1425, 177-188.
[Dmitryjuk 2004] Dmitryjuk, M.; Zoltowska, K. Trehalose catabolism enzymes in tissues of Ascaris suum (Nematoda) (2004), Helminthologia, 41, 63-66.
[Goedl 2006] Goedl, C.; Griessler, R.; Schwarz, A.; Nidetzky, B. Structure-function relationships for Schizophyllum commune trehalose phosphorylase and their implications for the catalytic mechanism of family GT-4 glycosyltransferases (2006), Biochem. J., 397, 491-500.
[Schwarz 2007] Schwarz, A.; Goedl, C.; Minani, A.; Nidetzky, B. Trehalose phosphorylase from Pleurotus ostreatus: characterization and stabilization by covalent modification, and application for the synthesis of alpha,alpha-trehalose (2007), J. Biotechnol., 129, 140-150.
[Brecker 2008] Brecker, L.; Schwarz, A.; Goedl, C.; Kratzer, R.; Tyl, C.E.; Nidetzky, B. Studying non-covalent enzyme carbohydrate interactions by STD NMR (2008), Carbohydr. Res., 343, 2153-2161.
[Goedl 2008] Goedl, C.; Nidetzky, B. The phosphate site of trehalose phosphorylase from Schizophyllum commune probed by site-directed mutagenesis and chemical rescue studies (2008), FEBS J., 275, 903-913.
[Nakai 2010] Nakai, H.; Petersen, B.O.; Westphal, Y.; Dilokpimol, A.; Abou Hachem, M.; Duus, J.?.; Schols, H.A.; Svensson, B. Rational engineering of Lactobacillus acidophilus NCFM maltose phosphorylase into either trehalose or kojibiose dual specificity phosphorylase (2010), Protein Eng. Des. Sel., 23, 781-787.
[Liu 2019] Liu, X.; Wu, X.; Gao, W.; Qu, J.; Chen, Q.; Huang, C.; Zhang, J. Protective roles of trehalose in Pleurotus pulmonarius during heat stress response (2019), J. Integr. Agric., 18, 428-437 .
[Liu 2016] Liu, J.H.; Shang, X.D.; Liu, J.Y.; Tan, Q. Changes in trehalose content, enzyme activity and gene expression related to trehalose metabolism in Flammulina velutipes under heat shock (2016), Microbiology, 162, 1274-1285 .
[BRENDA reference 758418] BRENDA reference 758418